MNXR185172: reaction in the MetaNetX namespace

Reaction: (4-octanoyl-5-oxo-2H-furan-3-yl)methyl phosphate + H2O = 2-oxo-3-(phosphooxy)propyl 3-oxodecanoate
Mass and charge balanced.
Compounds:
- (4-octanoyl-5-oxo-2H-furan-3-yl)methyl phosphate (MNXM819630; metacycM:CPD1UA-41), C13H19O7P, charge -2, SMILES CCCCCCCC(=O)C1=C(COP(=O)([O-])[O-])COC1=O
- H2O (WATER; mnx:WATER), H2O, charge 0, SMILES [H]O[H]
- 2-oxo-3-(phosphooxy)propyl 3-oxodecanoate (MNXM819635; metacycM:CPD1UA-58), C13H21O8P, charge -2, SMILES CCCCCCCC(=O)CC(=O)OCC(=O)COP(=O)([O-])[O-]

The same reaction in each source database:
- MetaCyc RXN1UA-69: 2-oxo-3-(phosphooxy)propyl 3-oxodecanoate => (4-octanoyl-5-oxo-2H-furan-3-yl)methyl phosphate + H2O
- ModelSEED rxn43468: 2-oxo-3-(phosphooxy)propyl 3-oxodecanoate = H2O + (4-octanoyl-5-oxo-2H-furan-3-yl)methyl phosphate
